bisindolylmaleimide
Homo sapiens, Comparative Toxicogenomics Database, MeSH C088060

Bisindolylmaleimide results in decreased activity of protein:
- CYP19A1 (PMID 15955695)
- TERT (PMID 9434777)

Bisindolylmaleimide results in decreased secretion of protein:
- VEGFA, VEGFC (PMID 19779139)

Bisindolylmaleimide results in decreased phosphorylation of protein:
- RALBP1 (PMID 16087181)

Bisindolylmaleimide results in increased expression of mRNA:
- ULBP1 (PMID 21951556)

Interactions in context:
- bisindolylmaleimide inhibits the reaction [NTS protein results in increased phosphorylation of and results in increased activity of AKT1 protein] (PMID 15177934)
- bisindolylmaleimide inhibits the reaction [Tetradecanoylphorbol Acetate results in increased expression of CDKN1A protein] (PMID 15976015)
- bisindolylmaleimide inhibits the reaction [2,2',4,4'-tetrabromodiphenyl ether results in increased expression of CRH mRNA] (PMID 28189027)
- bisindolylmaleimide inhibits the reaction [NTS protein results in increased phosphorylation of and results in increased activity of EGFR protein] (PMID 15177934)
- bisindolylmaleimide inhibits the reaction [3,4-Dichloro-N-methyl-N-(2-(1-pyrrolidinyl)-cyclohexyl)-benzeneacetamide, (trans)-Isomer results in increased phosphorylation of GRPR protein] (PMID 29669290)
- bisindolylmaleimide inhibits the reaction [Capsaicin results in increased expression of IL6 protein] (PMID 21474332)
- bisindolylmaleimide inhibits the reaction [Tetradecanoylphorbol Acetate results in increased expression of IL6 protein] (PMID 24951586)
- bisindolylmaleimide inhibits the reaction [NTS protein results in increased phosphorylation of and results in increased activity of MAPK1 protein] (PMID 15177934)
- bisindolylmaleimide inhibits the reaction [Tetradecanoylphorbol Acetate results in increased phosphorylation of and results in increased activity of MAPK1 protein] (PMID 12761878)
- bisindolylmaleimide inhibits the reaction [NTS protein results in increased phosphorylation of and results in increased activity of MAPK3 protein] (PMID 15177934)
- bisindolylmaleimide inhibits the reaction [Tetradecanoylphorbol Acetate results in increased phosphorylation of and results in increased activity of MAPK3 protein] (PMID 12761878)
- bisindolylmaleimide inhibits the reaction [Tetradecanoylphorbol Acetate results in increased activity of MMP9 protein] (PMID 25866363)
- bisindolylmaleimide inhibits the reaction [Capsaicin results in increased expression of PRKCA protein] (PMID 21474332)
- bisindolylmaleimide inhibits the reaction [Tetradecanoylphorbol Acetate results in increased expression of SOD2 mRNA] (PMID 10601319, 21705328)
- bisindolylmaleimide inhibits the reaction [Tetradecanoylphorbol Acetate results in increased expression of SOD2 protein] (PMID 21705328)
- bisindolylmaleimide inhibits the reaction [Capsaicin results in increased secretion of TNF protein] (PMID 21474332)

Effects on cell and tissue processes:
- bisindolylmaleimide inhibits the reaction [SERPINC1 protein results in increased positive regulation of lymphocyte chemotaxis], in Lymphocytes (PMID 11801740)
- bisindolylmaleimide inhibits the reaction [SERPINC1 protein results in increased positive regulation of neutrophil chemotaxis], in Neutrophils (PMID 11801740)
